Reaction: H2O + p-Nitrophenyl laurate <-> Dodecanoate + p-Nitrophenol (SABIO-RK)

Escherichia coli: carboxylesterase (EC 3.1.1.1), bioH (P13001). Source: Integrating structure, bioinformatics, and enzymology to discover function: BioH, a new carboxylesterase from Escherichia coli (PMID 12732651).
  - H2O + p-Nitrophenyl laurate => Dodecanoate + p-Nitrophenol; rate law Michaelis-Menten; recombinant; pH 8, 37 °C; kcat 1.5 ± 0.2 s^-1, Km(p-Nitrophenyl laurate) 0.0006 ± 0.00013 M, kcat/Km(p-Nitrophenyl laurate) 2500 M^-1 s^-1
Geobacillus thermoleovorans: carboxylesterase (EC 3.1.1.1), A0A075FAT6. Source: A scalable overexpression of a thermostable recombinant poly-histidine tag carboxyl esterase under lambda promoter: purification, characterization, and protein modelling (PMID 38085387).
  - H2O + p-Nitrophenyl laurate => p-Nitrophenol + Dodecanoate
Streptomyces sp.: sterol esterase (EC 3.1.1.13), che (Q2AAT6). Source: Novel cholesterol esterase secreted by Streptomyces persists during aqueous long-term storage (PMID 16503286).
  - H2O + p-Nitrophenyl laurate => Dodecanoate + p-Nitrophenol; pH 7, 37 °C; concentration(p-Nitrophenyl laurate) 0 to 0.001 M, Km(p-Nitrophenyl laurate) 0.0043 M, kcat 1.4 s^-1, kcat/Km(p-Nitrophenyl laurate) 300 M^-1 s^-1